A drug

[Properties]
Formula: C55H72N2O9
Exact mass: 904.5238
Mol weight: 905.17

[Efficacy]
Antineoplastic, Topoisomerase I inhibitor

[Targets]
TOP1

[Class]
Antineoplastic
DG01529  Topoisomerase inhibitor
DG01526  Topoisomerase I inhibitor

The drug described above: Tenifatecan (USAN/INN)
KEGG drug D09679

[Classification]
Drug groups > Antineoplastic > DG01529  Topoisomerase inhibitor > DG01526  Topoisomerase I inhibitor
Target-based classification of drugs > Enzymes > Isomerases (EC5) > DNA topoisomerase > TOP1

[Comment]
Tenifatecan is linked Tocopherol and active metabolite of Irinotecan.

[Cross-references]
CAS: 850728-18-6
PubChem: 124490419
LigandBox: D09679
